Reaction: UDP-N-acetyl-alpha-D-galactosamine (MNXM1100890) + N-Acetyl-alpha-D-galactosaminyl-polypeptide (MNXM7559) = UDP (MNXM1102128) + Core7 (MNXM16841)
Not balanced or not checked.
Compounds:
- UDP-N-acetyl-alpha-D-galactosamine (MNXM1100890; chebi:67138), C17H25N3O17P2, charge -2, SMILES CC(=O)N[C@H]1[C@@H](OP(=O)([O-])OP(=O)([O-])OC[C@H]2O[C@@H](N3C=CC(=O)NC3=O)[C@H](O)[C@@H]2O)O[C@H](CO)[C@H](O)[C@@H]1O
- N-Acetyl-alpha-D-galactosaminyl-polypeptide (MNXM7559; keggC:C04387), C8H14NO6*, charge 0, SMILES [*]O[C@H]1O[C@H](CO)[C@H](O)[C@H](O)[C@H]1NC(C)=O
- UDP (MNXM1102128; chebi:58223), C9H11N2O12P2, charge -3, SMILES O=C1C=CN([C@@H]2O[C@H](COP(=O)([O-])OP(=O)([O-])[O-])[C@@H](O)[C@H]2O)C(=O)N1
- Core7 (MNXM16841; biggM:core7)

The same reaction in each source database:
- BiGG: H+ + Core7 g + UDP C9H11N2O12P2 = Tn antigen g + UDP-N-acetyl-D-galactosamine

Names: Core 7 alpha-GalNAc-transferase, Golgi apparatus

Source identifiers: BiGG CORE7GTg
MetaNetX MNXR96859
